MNXR189999: R04661

Reaction: CMP (MNXM1103302) + a ganglioside GT1b (d18:1(4E)) (MNXM732820) = CMP-N-acetyl-beta-neuraminate (MNXM1103953) + GD1a (MNXM1105969)
Not balanced or not checked.
Compounds:
- CMP (MNXM1103302; chebi:60377), C9H12N3O8P, charge -2, SMILES NC1=NC(=O)N([C@@H]2O[C@H](COP(=O)([O-])[O-])[C@@H](O)[C@H]2O)C=C1
- a ganglioside GT1b (d18:1(4E)) (MNXM732820; chebi:78452), C78H127N5O47*, charge -3, SMILES [*]C(=O)N[C@@H](CO[C@@H]1O[C@H](CO)[C@@H](O[C@@H]2O[C@H](CO)[C@H](O[C@@H]3O[C@H](CO)[C@H](O)[C@H](O[C@@H]4O[C@H](CO)[C@H](O)[C@H](O[C@]5(C(=O)[O-])C[C@H](O)[C@@H](NC(C)=O)[C@H]([C@H](O)[C@H](O)CO)O5)[C@H]4O)[C@H]3NC(C)=O)[C@H](O[C@]3(C(=O)[O-])C[C@H](O)[C@@H](NC(C)=O)[C@H]([C@H](O)[C@@H](CO)O[C@]4(C(=O)[O-])C[C@H](O)[C@@H](NC(C)=O)[C@H]([C@H](O)[C@H](O)CO)O4)O3)[C@H]2O)[C@H](O)[C@H]1O)[C@H](O)/C=C/CCCCCCCCCCCCC
- CMP-N-acetyl-beta-neuraminate (MNXM1103953; chebi:57812), C20H29N4O16P, charge -2, SMILES CC(=O)N[C@H]1[C@H]([C@H](O)[C@H](O)CO)O[C@](OP(=O)([O-])OC[C@H]2O[C@@H](N3C=CC(N)=NC3=O)[C@H](O)[C@@H]2O)(C(=O)[O-])C[C@@H]1O
- GD1a (MNXM1105969; seedM:cpd02999), C67H111N4O39*, charge -2, SMILES [*]C(=O)N[C@@H](CO[C@@H]1O[C@H](CO)[C@@H](O[C@@H]2O[C@H](CO)[C@H](O[C@@H]3O[C@H](CO)[C@H](O)[C@H](O[C@@H]4O[C@H](CO)[C@H](O)[C@H](O[C@]5(C(=O)[O-])C[C@H](O)[C@@H](NC(C)=O)[C@H]([C@H](O)[C@H](O)CO)O5)[C@H]4O)[C@H]3NC(C)=O)[C@H](O[C@]3(C(=O)[O-])C[C@H](O)[C@@H](NC(C)=O)[C@H]([C@H](O)[C@H](O)CO)O3)[C@H]2O)[C@H](O)[C@H]1O)[C@H](O)/C=C/CCCCCCCCCCCCC
EC numbers: 2.4.99.8 (Transferred entry: 2.4.3.8)

The same reaction in each source database:
- ModelSEED rxn03185 (R04661): CMP-N-acetylneuraminate + GD1a = CMP + H+ + GT1b
